4-prenylphlorisovalerophenone (cpd24713) in ModelSEED biochemistry

formula C16H22O4, charge 0, mass 278.0; SMILES CC(C)=CCc1c(O)cc(O)c(C(=O)CC(C)C)c1O; InChIKey LWLGKGHHVBVDKB-UHFFFAOYSA-N

Synonyms: 2',4',6'-trihydroxy-3'-(3-methylbut-2-enyl)isovalerophenone; 2-isopentanoyl-4-prenylphloroglucinol; 2-isovaleryl-4-prenylphloroglucinol; 3-methyl-1-[2,4,6-trihydroxy-3-(3-methylbut-2-en-1-yl)phenyl]butan-1-one; PPIVP; compound-X

MetaCyc CPD-7109; ChEBI 134341

Formed in:
- DMAPP + 3-Methyl-1-(2,4,6-trihydroxyphenyl)butan-1-one => PPi + 4-prenylphlorisovalerophenone (rxn24458, EC 2.5.1.-)
Consumed in:
- DMAPP + 4-prenylphlorisovalerophenone => PPi + deoxyhumulone (rxn24457, EC 2.5.1.-, 2.5.1.137)